Regulon: HrcA regulon
Species: Clostridium scindens ATCC 35704
Database: RegPrecise 3
Biological process: Heat shock response
Effector: Heat shock
Regulator family: HrcA
Regulator locus tag: CLOSCI_01188
Regulog: HrcA - Clostridia-3
Regulator type: Transcription factor
Regulation mode: repressor
Size: 9 genes in 6 operons
Method: comparative genomics reconstruction; positions are relative to the first gene's start codon

Regulated operons:
Operon hsp20
  Site: TTAGCACTCAATACTTGACAGTGCTAA at -100 (score 7.3)
  hsp20 (CLOSCI_04021): Heat shock protein Hsp20
Operon clpB
  Site: TTAGCACTCACCTCTTGACAGTGCTAA at -94 (score 7.2)
  clpB (CLOSCI_02798): ATP-dependent Clp protease ATP-binding subunit ClpB
Operon groEL
  Site: TTAGCACTCTCTTTTTATGAGTGCTAA at -397 (score 7.5)
  groEL (CLOSCI_00050): Heat shock protein 60 family chaperone GroEL
Operon groES
  Site: TTAGCACTCTCTTTTTATGAGTGCTAA at -58 (score 7.5)
  groES (CLOSCI_00049): Heat shock protein 60 family co-chaperone GroES
Operon hsp20
  Site: TTAGCACTCATCTATTGACAGTGCTAA at -97 (score 7.2)
  hsp20 (CLOSCI_02851): Heat shock protein Hsp20
Operon hrcA-grpE-dnaK-dnaJ
  Site: TTAGCACTCGAAAATGTAGAGTGCTAA at -54 (score 7.3)
  hrcA (CLOSCI_01188): heat-inducible transcription repressor HrcA
  grpE (CLOSCI_01189): Heat shock protein GrpE
  dnaK (CLOSCI_01190): Chaperone protein DnaK
  dnaJ (CLOSCI_01191): Chaperone protein DnaJ
